PhrR regulon
Aeromonas hydrophila subsp. hydrophila ATCC 7966, RegPrecise 3

Biological process: Light-dependent DNA repair
Effector: Adenosylcobalamin; Blue light
Regulator family: MerR
Regulator locus tag: AHA_1100
Regulog: PhrR - Psychromonadaceae/Aeromonadales
Regulator type: Transcription factor
Regulation mode: repressor
Size: 8 genes in 1 operons
Method: comparative genomics reconstruction; positions are relative to the first gene's start codon

Regulated operons:
- COG3272-phrR-phr-PF10184-PF00106-PF01593-PF07103-PF02353. Sites: TATACAACTTACAATTTTTTGTATA at -65 (score 6.5); TATACAAGGAGTGATGATATGTACA at -18 (score 6.1). Genes: COG3272 (AHA_1099): COG1683: Uncharacterized conserved protein / COG3272: Hypothetical protein YbgA; phrR (AHA_1100): Transcriptional regulator, MerR family, associated with photolyase; phr (AHA_1101): Deoxyribodipyrimidine photolyase (EC 4.1.99.3); PF10184 (AHA_1102): Protein of unknown function DUF2358; PF00106 (AHA_1103): Oxidoreductase, short-chain dehydrogenase/reductase family (EC 1.1.1.-); PF01593 (AHA_1104): Flavin containing amine oxidoreductase; PF07103 (AHA_1105): Protein of unknown function DUF1365; PF02353 (AHA_1106): S-adenosyl-L-methionine dependent methyltransferase, similar to cyclopropane-fatty-acyl-phospholipid synthase.
